Pathway: lipoprotein biosynthesis (signal peptide cleavage)
Organism: Chlamydia pneumoniae (Chlamydophila pneumoniae)

Class: Protein modification

Member: Lipoprotein signal peptidase, gene lspA (CPn_0535), UniProt Q9Z817, EC 3.4.23.36
  Release of signal peptides from bacterial membrane prolipoproteins. Hydrolyzes -Xaa-Yaa-Zaa-|-(S,diacylglyceryl)Cys-, in which Xaa is hydrophobic (preferably Leu), and Yaa (Ala or Ser) and Zaa (Gly or Ala) have small, neutral side chains.
  Location: Cell inner membrane; Multi-pass membrane protein
  Evidence for the pathway: by sequence model
